A compound

Properties
  Formula: C13H10O4
  Exact mass: 230.0579
  Mol weight: 230.22

Pathways
  Biosynthesis of plant secondary metabolites (map01060)

Classification
  Lipids > PK  Polyketides > PK13 Aromatic polyketides > PK1311 Benzopyranoids
  Phytochemical compounds > Polyketides > Pyrones > Chromones

Name of this compound: Visnagin
KEGG compound C09049

Cross-references
  CAS: 82-57-5
  PubChem: 11241
  ChEBI: 10002
  LIPIDMAPS: LMPK13110003
  KNApSAcK: C00002447
  NIKKAJI: J4.613B
